SynGO synapse annotation of Mmp9
Organism: Rattus norvegicus
Type: Gene Ontology causal activity model
Rationale: Theta burst-triggered LTP induces spine enlargement that is prohibited by inhibition of MMP9 (Fig. 1). Brief local puffing of MMP9 on naive spines induces potentiation and volume increase of spines. This is not the case when using inactive MMP9 (Fig. 2). MMP-9 drives integrin-dependent cofilin phosphorylation in dendritic spines (Fig. 4).. Experimental description: "Animals. Acute hippocampal slices (350 um thick) were from 14- to 21-day-old Sprague-Dawley rats." (p. 19525) "active- or inactive- (pro)-MMP-9 was delivered locally through the glass stimulating pipette by controlled pressure pulses"

Annotated activities:
1. activity of Mmp9 [PMID 19047646]
   part of: modification of synaptic structure, modulating synaptic transmission (occurs in Schaffer collateral - CA1 synapse) [PMID 19047646]

Gene products: Mmp9